# NCOA1
Type: protein
Organism: Homo sapiens
Identifier: Q15788
Protein name: Nuclear receptor coactivator 1

Curated causal relations that act on it:
ASXL1 (Polycomb group protein ASXL1) up-regulates the activity of NCOA1 by binding.
  Evidence (PMID 16606617; Homo sapiens): We also show that ASXL1 associates specifically with SRC-1 and cooperates synergistically in the transcriptional activation. Further data indicated that the transactivation domain (AD; amino acids 300–655) of ASXL1, newly defined in this study, interacts with the C-terminal AD2 (amino acids 1217–1441) of SRC-1, suggesting that one AD cooperates with the other AD in transcriptional activation by RAR.

PTMS (Parathymosin) up-regulates the activity of NCOA1 by binding.
  Evidence (PMID 16150697; Homo sapiens, HeLa cell): Macromolecular translocation inhibitor II (MTI-II), which was first identified as an in vitro inhibitor of binding between the highly purified glucocorticoid receptor (GR) and isolated nuclei, is an 11.5-kDa Zn2+-binding protein that is also known as ZnBP or parathymosin. MTI-II Enhances GR-dependent Transcription through Its Acidic Domain. MTI-II Enhances GR-dependent Transcription in Cooperation with SRC-1 and p300 in Vivo. CBP and p300 Coprecipitate with MTI-II in a Glucocorticoid Hormone-dependent Manner. Immunoprecipitation analysis showed that in the presence of glucocorticoid hormone, p300 and CREB-binding protein are coprecipitated with MTI-II. Furthermore, the knockdown of endogenous MTI-II by RNAi reduces the transcriptional activity of GR in cells.

ERK1/2 (protein family: MAPK3, MAPK1) up-regulates NCOA1 by phosphorylation.
  Evidence (PMID 12163482; Homo sapiens, prostate gland cancer cell; inferred from 70% family members): Mapk also directly phosphorylates src-1 at thr1179 and ser1185. Phosphorylation of src-1 by mitogen-activated protein kinase (mapk) is required for optimal progesterone receptor-dependent transcription and for functional cooperation with camp response element-binding protein-binding protein

Gbeta (protein family: GNB5, GNB3, GNB1, GNB2, GNB4) up-regulates NCOA1 by phosphorylation.
  Evidence (PMID 12163482; Homo sapiens, prostate gland cancer cell; inferred from 70% family members): Mapk also directly phosphorylates src-1 at thr1179 and ser1185. Phosphorylation of src-1 by mitogen-activated protein kinase (mapk) is required for optimal progesterone receptor-dependent transcription and for functional cooperation with camp response element-binding protein-binding protein

MAPK1 (Mitogen-activated protein kinase 1) up-regulates NCOA1 by phosphorylation at Ser395 (PSVNPSIsPAHGVAR), Ser1185 (GTPPASTsPFSQLAA), Thr1179 (NYGTNPGtPPASTSP).
  Evidence (PMID 10660621; Homo sapiens): Furthermore, erk-2 phosphorylated threonine 1179 and serine 1185 (and to a lesser extent, serine 395) in vitro, suggesting the importance of this pathway for src-1 regulation. Treatment of cells expressing src-1 with epidermal growth factor enhanced the ligand-dependent, progesterone receptor-mediated activation of a target reporter gene.

MAPK3 (Mitogen-activated protein kinase 3) up-regulates NCOA1 by phosphorylation at Thr1179 (NYGTNPGtPPASTSP), Ser1185 (GTPPASTsPFSQLAA).
  Evidence (PMID 12163482; Homo sapiens): Mapk also directly phosphorylates src-1 at thr1179 and ser1185. Phosphorylation of src-1 by mitogen-activated protein kinase (mapk) is required for optimal progesterone receptor-dependent transcription and for functional cooperation with camp response element-binding protein-binding protein

NR3C1 (Glucocorticoid receptor) increases the expression of NCOA1 by transcriptional regulation.
  Evidence (PMID 9590696; Homo sapiens): Transactivation of these templates depends on the association of the GR with co-activators such as SRC-1/NcoA1, GRIP-1/TIF-2/NcoA2 and p300/CBP.